# ATP-dependent helicase/nuclease subunit A
KEGG ortholog K16898
Symbol: addA
EC: 5.6.2.4, 3.1.-.-

Pathways:
* Homologous recombination (map03440)

Functional classification:
* KEGG Orthology (KO) > Brite Hierarchies > Protein families: genetic information processing > DNA repair and recombination proteins
* Enzymes > 5. Isomerases > 5.6  Isomerases altering macromolecular conformation > 5.6.2  Enzymes altering nucleic acid conformation > 5.6.2.4  DNA 3'-5' helicase
* DNA repair and recombination proteins > Prokaryotic type > DSBR (double strand breaks repair) > HR (homologous recombination) > AddAB pathway proteins

Genes in model organisms:
* Bacillus subtilis subsp. subtilis 168: addA

Cross-references:
* COG: COG1074
* GO: 0043138 0008408

References:
* Chedin F et al. The Bacillus subtilis AddAB helicase/nuclease is regulated by its cognate Chi sequence in vitro. J Mol Biol 298:7-20 (2000) doi:10.1006/jmbi.2000.3556
* Yeeles JT and Dillingham MS. A dual-nuclease mechanism for DNA break processing by AddAB-type helicase-nucleases. J Mol Biol 371:66-78 (2007) doi:10.1016/j.jmb.2007.05.053
